# Dihomomethionine
KEGG compound C17217
Also called: L-Dihomomethionine

[Properties]
- Formula: C7H15NO2S
- Exact mass: 177.0824
- Mol weight: 177.27

[Reactions]
- 2-Oxo-6-methylthiohexanoic acid + L-Amino acid <=> Dihomomethionine + 2-Oxo acid (R08626, EC 2.6.1.-)
- Dihomomethionine + 2 [Reduced NADPH---hemoprotein reductase] + 2 Oxygen <=> 5-Methylthiopentanaldoxime + 2 [Oxidized NADPH---hemoprotein reductase] + CO2 + 3 H2O (R08670, EC 1.14.14.42)

[Pathways]
- Glucosinolate biosynthesis (map00966)
- Biosynthesis of secondary metabolites (map01110)
- 2-Oxocarboxylic acid metabolism (map01210)

[Cross-references]
- PubChem: 96023625
- ChEBI: 50710
- KNApSAcK: C00007594
- NIKKAJI: J1.570.412H
